Clopamide
Homo sapiens, Comparative Toxicogenomics Database, MeSH D003005

Clopamide binds to protein:
- SFRP4 (PMID 25019556)
